EC 3.6.4.10: non-chaperonin molecular chaperone ATPase (BRENDA) (part 5 of 6)

Yamasaki, T.; Oohata, Y.; Nakamura, T.; Watanabe, Y.H. Analysis of the cooperative ATPase cycle of the AAA+ chaperone ClpB from Thermus thermophilus by using ordered heterohexamers with an alternating subunit arrangement (2015), J. Biol. Chem., 290, 9789-9800.
Organisms: Thermus thermophilus
Protein: clpB (Q9RA63)
Natural substrates and products: ATP + H2O -> ADP + phosphate
Metals and ions: Mg2+ (required)
Function: malfunction (intercalation of ATPase defective subunits into the hexamer every other subunit hampers its ATPase and disaggregation activities); the ATPase cycle of ClpB proceeded as follows: (i) the 12 AAA+ modules randomly bound ATP, (ii) the binding of four or more ATP to one AAA+ ring is sensed by a conserved Arg residue and converted another AAA+ ring into the ATPase-active form, and (iii) ATP hydrolysis occurred cooperatively in each ring. Protein disaggregation activities of wild-type and cross-linked enzyme TClpB in cooperation with TDnaK system; physiological function (the ClpB hexamer hydrolyzes ATP and reactivates protein aggregates. ClpB cooperatively hydrolyzes ATP, and this cooperativity is crucial for protein disaggregation. Subunit D1 and D2 dimers have the essential properties of TClpB, evaluation of intersubunit cooperativity, overview)
Variants: E271Q/R576C/A821C (site-directed mutagenesis); E271Q/R576C/E668Q/A821C (site-directed mutagenesis); K204A/T205A/R576C/A821C (site-directed mutagenesis); K204A/T205A/R576C/K601A/K602A/A821C (site-directed mutagenesis); preparation of ordered heterohexamers of ClpB from Thermus thermophilus, in which two subunits having different mutations were cross-linked to each other and arranged alternately. ATPase activities of ordered heterohexamers with varyying mutations in the Walker A and B motifs, or the Arg-finger, of the two D domains, overview; Q184C/A390C (site-directed mutagenesis); Q184C/A390C/E668Q (site-directed mutagenesis); Q184C/A390C/K601A/K602A (site-directed mutagenesis); Q184C/A390C/R747A (site-directed mutagenesis); Q184C/E271Q/A390C (site-directed mutagenesis); Q184C/E271Q/A390C/E668Q (site-directed mutagenesis); Q184C/K204A/T205A/A390C (site-directed mutagenesis); Q184C/K204A/T205A/A390C/K601A/K602A (site-directed mutagenesis); Q184C/R322A/A390C (site-directed mutagenesis); R322A/R576C/A821C (site-directed mutagenesis); R576C/A821C (site-directed mutagenesis); R576C/E668Q/A821C (site-directed mutagenesis); R576C/K601A/K602A/A821C (site-directed mutagenesis); R576C/R747A/A821C (site-directed mutagenesis)
Subunits: heterohexamer (a ring-shaped ClpB hexamer)
pH optimum: 7.5 (assay at)
Temperature optimum: 55 °C (protein aggregate reactivation assay at)
Cloning: recombinant expression of wild-type and mutant enzymes in Escherichia coli strain BL21(DE3)
Purification: recombinant wild-type and mutant enzymes from Escherichia coli strain Bl21(DE3)
Names used: AAA+ chaperone ClpB

Blamowska, M.; Neupert, W.; Hell, K. Biogenesis of the mitochondrial Hsp70 chaperone (2012), J. Cell Biol., 199, 125-135.
Organisms: Saccharomyces cerevisiae
Natural substrates and products: ATP + H2O -> ADP + phosphate
Substrates and products: effect of nucleotides on the formation of the cross-linked adduct: addition of ATP or ADP after formation of the mtHsp70-Hep1 complex leads to release and addition of ATPgammaS to partial release of mtHsp70 from Hep1, whereas almost no mtHsp70 dissociates from Hep1 upon addition of AMP-PNP
Metals and ions: Mg2+ (required)
Activators (+): Hep1 (Hsp70 escort protein, interacts with mtHsp70 and is crucial for maintaining native mtHsp70 in its functional state, Hep1 is required for the folding of the ATPase domain of mtHsp70. Folding of mtHsp70 is impaired in mitochondria lacking Hep1)
Function: evolution (the structural organization and the molecular mechanism of Hsp70 chaperones are well conserved); the N-terminal ATPase domain is connected via a short hydrophobic interdomain linker to a C-terminal peptide-binding domain. The interdomain linker between the ATPase domain and PBD is required for the communication between both domains and affects the native conformation of the ATPase domain; physiological function (the enzyme promotes the folding of proteins mainly in the mitochondrial matrix. Another fraction of mtHsp70 is associated with the translocation channel of the TIM23 translocase on the matrix side of the inner membrane and functions as a central component of the import motor of the translocase)
Localisation: mitochondrial inner membrane (associated to on the matrix side); mitochondrial matrix (mainly); biogenesis of mtHsp70 in mitochondria, analysis. mtHsp70 folds rapidly after its import into mitochondria. Both domains are independent folding units. The ATPase domain folds in the context of mtHsp70 only in presence of the interdomain linker, whereas the peptide-binding domain folds without the interdomain linker, model of the folding of mtHsp70, overview
Variants: construction of a mutant mtHsp70A4, in which the linker residues of mtHsp70 are likewise replaced by four alanine residues. This variant generates in the folding assay only a 35-kD stable fragment that corresponds in size to the peptide-binding domain, the ATPase domain in the mtHsp70A4 mutant is not able to fold into a protease-resistant form
Names used: mitochondrial hsp70; mtHSP70

Singh, M.; Shah, V.; Tatu, U. A novel C-terminal homologue of Aha1 co-chaperone binds to heat shock protein 90 and stimulates its ATPase activity in Entamoeba histolytica (2014), J. Mol. Biol., 426, 1786-1798.
Organisms: Entamoeba histolytica, Entamoeba histolytica HM-1: IMSS
Protein: Q5KTW9 [Entamoeba histolytica, Entamoeba histolytica HM-1: IMSS]
Natural substrates and products: ATP + H2O -> ADP + phosphate [Entamoeba histolytica, Entamoeba histolytica HM-1: IMSS]
Metals and ions: Mg2+ (required) [Entamoeba histolytica]
Activators (+): EhAha1c (co-chaperone Aha1, i.e. activator of Hsp90 ATPase, lacking a canonical Aha1 N-terminal domain compared to other Aha1 co-chaperones. EhAha1c is capable of binding and stimulating ATPase activity of EhHsp90. The Aha1 protein is characterized by the presence of two domains joined by a small linker, interaction analysis with the enzyme, overview) [Entamoeba histolytica]
Inhibitors (-): 17-allylamino-17-demethoxygeldanamycin (i.e. tanespimycin, binding kinetics, overview) [Entamoeba histolytica]; geldanamycin (a competitive inhibitor of Hsp90 that binds to the ATP-binding pocket in the N-terminal domain of Hsp90 with a higher affinity than ATP, binding kinetics, overview) [Entamoeba histolytica]
Ki: inhibition kinetics [Entamoeba histolytica]
IC50: 0.000546 mM for 17-allylamino-17-demethoxygeldanamycin (inhibition of cell growth, pH 7.4, temperature not specified in the publication) [Entamoeba histolytica]; 0.0309 mM for 17-allylamino-17-demethoxygeldanamycin (inhibition of the ATPase activity, pH 7.4, temperature not specified in the publication) [Entamoeba histolytica]; 0.115 mM for 17-allylamino-17-demethoxygeldanamycin (inhibition of the ATPase activity, in presence of co-chaperone EhAha1c, pH 7.4, temperature not specified in the publication) [Entamoeba histolytica]
KM: Michaelis-Menten kinetics [Entamoeba histolytica]; 0.4325 mM for ATP (recombinant enzyme, pH 7.4, temperature not specified in the publication) [Entamoeba histolytica]
kcat: 0.00018 s-1 for ATP (recombinant enzyme, pH 7.4, temperature not specified in the publication) [Entamoeba histolytica]
kcat/KM: 0.007 mM-1 s-1 for ATP (recombinant enzyme, pH 7.4, temperature not specified in the publication) [Entamoeba histolytica]
Specific activity: 0.412 µmol/min/mg (purified recombinant enzyme, pH 7.4, temperature not specified in the publication) [Entamoeba histolytica]
Function: malfunction (inhibition of Hsp90 by geldanamycin disrupts substrate maturation, leading to derailment of many cellular pathways and, ultimately, cell death) [Entamoeba histolytica]; distribution of co-chaperones in Entamoeba histolytica, overview [Entamoeba histolytica]; physiological function (dependence of Entamoeba histolytica on Hsp90 for its growth and survival. Hsp90 plays a critical role in manifestation of infection by virulent human and animal pathogens. Hsp90 function is regulated by various co-chaperones, e.g. by co-chaperone Aha1 (activator of Hsp90 ATPase), EhAha1c, lacking a canonical Aha1 N-terminal domain. These proteins can regulate Hsp90 in multiple ways either by regulating the ATPase activity, by priming it to interact with a certain client group, by assisting in formation of a multichaperone complex, or by aidingin client maturation) [Entamoeba histolytica]
Localisation: cytosol [Entamoeba histolytica]
Source tissue: trophozoite [Entamoeba histolytica]
Subunits: x * 82990, about, sequence calculation, x * 86000, recombinant His6-tagged enzyme, SDS-PAGE [Entamoeba histolytica]
Molecular weight: 82990 Da (x * 82990, about, sequence calculation, x * 86000, recombinant His6-tagged enzyme, SDS-PAGE) [Entamoeba histolytica]; 86000 Da (x * 82990, about, sequence calculation, x * 86000, recombinant His6-tagged enzyme, SDS-PAGE) [Entamoeba histolytica]
pH optimum: 7.4 (assay at) [Entamoeba histolytica]
pI: 4.97 (sequence calculation) [Entamoeba histolytica]
Cloning: DNA and amino acid sequence determination and analysis, sequence comparisons, recombinant expression of His6-tagged enzyme in Escherichia coli strain BL21 pLysS, co-expression with His-tagged EhAha1c [Entamoeba histolytica]
Purification: recombinant His6-tagged enzyme from Escherichia coli strain BL21 pLysS by nickel affinity chromatograhy [Entamoeba histolytica]
Names used: heat shock protein 90 [Entamoeba histolytica]; Hsp90 [Entamoeba histolytica]

Bartolini, M.; Wainer, I.W.; Bertucci, C.; Andrisano, V. The rapid and direct determination of ATPase activity by ion exchange chromatography and the application to the activity of heat shock protein-90 (2013), J. Pharm. Biomed. Anal., 73, 77-81.
Organisms: Homo sapiens
Natural substrates and products: ATP + H2O -> ADP + phosphate
Substrates and products: development and optimization of an ion exchange liquid chromatography method for the determination of ATP, ADP and AMP, for the direct separation, identification and determination of the adenosine nucleotides using a small disk shaped monolithic ethylenediamine column, specifically aimed at the determination of the ATP-ase activity of human heat shock protein 90, Hsp90, detailed overview
Metals and ions: Mg2+ (required)
Function: physiological function (Hsp90 is part of a family of molecular chaperones that play a crucial role in the normal folding, intracellular disposition, and proteolytic turnover of a vast array of factors involved in cell regulation. The Hsp90 protein folding activity is ATP-dependent and ATP hydrolysis is a key aspect in the Hsp90 chaperone function. Increase of Hsp90 expression and activity has been linked with the protection of oncoproteins from physiological clearance)
Source tissue: commercial preparation (Hsp90alpha); Hsp90s are overexpressed in cancer cells
pH optimum: 7.4 (assay at)
Temperature optimum: 37 °C (assay at)
Application: drug development (human heat shock protein 90 is a target in cancer drug discovery, inhibition of ATP hydrolysis is a validated avenue for the development of anticancer therapies)
Names used: heat shock protein 90-alpha; heat shock protein-90; Hsp90alpha

Tyc, J.; Klingbeil, M.M.; Lukes, J. Mitochondrial heat shock protein machinery hsp70/hsp40 is indispensable for proper mitochondrial DNA maintenance and replication (2015), mBio, 6, e02425-14.
Organisms: Trypanosoma brucei
Natural substrates and products: ATP + H2O -> ADP + phosphate
Metals and ions: Mg2+ (required)
Function: malfunction (depletion of mtHsp40 leads tokDNA loss); malfunction (depletion of mtHsp70 leads tokDNA loss); physiological function (the highly conserved mitochondrial chaperone machinery, essential for proper functioning of mitochondria, is composed of mitochondrial heat shock proteins 70 and 40 (mtHsp70/mtHsp40) and the ATP exchange factor Mge1. The chaperones are indispensable for the maintenance and replication of kDNA, in addition to their already known functions in Fe-S cluster synthesis and protein import)
Localisation: mitochondrion (the chaperones mtHsp70 and mtHsp40 and their cofactor Mge1 are uniformly distributed throughout the single mitochondrial network)
Variants: RNAi-mediated downregulation of mtHsp40, Cells depleted for mtHsp70/mtHsp40 machinery lose kDNA but does not disrupt the cell cycle, phenotype; RNAi-mediated downregulation of mtHsp70, cells depleted for mtHsp70/mtHsp40 machinery lose kDNA but does not disrupt the cell cycle, phenotype
Names used: mitochondrial heat shock protein 40; mitochondrial heat shock protein 70; mtHsp40; mtHSP70

General, I.J.; Liu, Y.; Blackburn, M.E.; Mao, W.; Gierasch, L.M.; Bahar, I. ATPase subdomain IA is a mediator of interdomain allostery in Hsp70 molecular chaperones (2014), PLoS Comput. Biol., 10, e1003624.
Organisms: Escherichia coli
Natural substrates and products: ATP + H2O -> ADP + phosphate
Metals and ions: Mg2+ (required)
Function: identification of a network of conserved interactions in subdomain IA of the nucleotide-binding domain, which plays a key (effector) role in propagating signals between the ATP-binding and substrate-binding sites. Subdomain IIA, on the other hand, appears to adapt to J-domain co-chaperone binding by virtue of a broadly distributed cluster of co-evolving residues on the recognition surface. L177 plays a key role in conveying signals from the linker and DnaJ-binding site to the ATP-binding site. V389 exhibits a strong co-variance with L177, a hydrophobic residue at the linker-binding pocket. L177, in turn, is highly correlated with I373, another hydrophobic residue in the vicinity of the linker-binding pocket. Nucleotide-binding domain subdomain IA, and in particular a number of highly conserved (V139, D148, K155, R167, N170, E171) or co-evolving (R159, L177) residues therein, serve as mediators of communication between the substrate- and nucleotide-binding sites of the respective SBD and NBD, in addition to their involvement in relaying signals from the DnaJ-binding site to the ATP-binding site. Residues involved in co-chaperone recognition and their coupling to the NBD-SBD interfacial region, overview; physiological function (the Hsp70 family of molecular chaperones assists in protein folding, degradation, assembly/disassembly of some complexes, and intracellular trafficking. These activities in the cell are accomplished by coupled conformational switches/signals between their nucleotide-binding and substrate-binding domains (NBD and SBD), assisted by cognate co-chaperones)
Names used: heat shock protein 70; Hsp70

Dores-Silva, P.R.; Barbosa, L.R.; Ramos, C.H.; Borges, J.C. Human mitochondrial Hsp70 (mortalin): shedding light on ATPase activity, interaction with adenosine nucleotides, solution structure and domain organization (2015), PLoS ONE, 10, e0117170.
Organisms: Homo sapiens
Protein: HSPA9 (P38646)
Natural substrates and products: ATP + H2O -> ADP + phosphate
Substrates and products: mortalin interacts with adenosine nucleotides with high affinity
Metals and ions: Mg2+ (required)
KM: Michaelis-Menten kinetics; 0.19 mM for ATP (recombinant enzyme, pH 7.5, 37°C)
kcat: 0.0025 s-1 for ATP (recombinant enzyme, pH 7.5, 37°C)
Specific activity: 0.00086 µmol/min/mg (purified recombinant enzyme, pH 7.5, 37°C)
Function: evolution (a highly conserved molecular chaperone of the Hsp70 family that is primarily found in the mitochondria); malfunction (in vivo deregulation of mortalin expression and/or function is correlated with agerelated diseases and certain cancers due to its interaction with the p53 protein); mortalin is formed by at least two domains, the transition is sensitive to the presence of adenosine nucleotides and the process is dependent on the presence of Mg2+ ions. Thermal-induced unfolding assays of mortalin suggest the presence of an aggregation/association event, which may explain its natural tendency for in vivo aggregation; physiological function (the enzyme is of considerable importance for mitochondria biogenesis and the correct functioning of the cell machinery. In the mitochondrial matrix, mortalin acts in the importing and folding process of nucleus-encoded proteins, mortalin is the import motor that drives the preprotein import process and helps the folding of these proteins in the mitochondrial matrix. Depending on its localization and its binding partners, mortalin is associated with several functions, overview)
Localisation: mitochondrion
Subunits: monomer (1 * 36000-66000, recombinant enzyme, monomeric and monodisperse mortalin, analytical ultracentrifugation and crystal structure analysis, mortalin has an elongated shape in solution, modeling, overview); secondary and tertiary structures of mortalin, mortalin is formed by at least two domains with different stabilities, overview
pH optimum: 7.5 (assay at)
Temperature optimum: 37 °C (assay at)
Crystal structure: purified recombinant enzyme, X-ray diffraction structure determination and analysis, small angle X-ray scattering, modeling
Cloning: recombinant expression of His-tagged enzyme in Escherichia coli strain BL21(DE3), production of folded and soluble recombinant mortalin when co-expressed with the human Hsp70-escort protein 1, but Hsp70 is still likely prone to self-association
Purification: recombinant His-tagged enzyme by nickel affinity chromatography and gel filtration
Application: drug development (Hsp70 proteins are targets for the drug-based treatments for cancers, misfolding diseases, and protein folding disorders)
Names used: GRP75; HspA9; mitochondrial hsp70; mortalin; mtHSP70; PBP74

Liu, S.; Wang, J.; Cong, B.; Huang, X.; Chen, K.; Zhang, P. Characterization and expression analysis of a mitochondrial heat-shock protein 70 gene from the Antarctic moss Pohlia nutans (2014), Polar Biol., 37, 1145-1155.
Organisms: Pohlia nutans
Natural substrates and products: ATP + H2O -> ADP + phosphate
Substrates and products: ATP + H2O -> ADP + phosphate
Metals and ions: Mg2+ required
Function: evolution enzyme PnHSP70 gene belongs to the HSP70 family; physiological function mitochondrial chaperone PnHSP70 might play an important role in the adaptation of the antarctic moss Pohlia nutans to the polar environment Pohlia nutans
Expression: low or high temperature, salinity, drought or PEG treatments as well as UV-B radiation induce up-regulation of PnHSP70 expression levels. The plant hormones abscisic acid and jasmonic acid also up-regulate the expression levels of PnHSP70 (up-regulated)
Localisation: mitochondrion subcellular real-time PCR expression analysis of the enzyme in transiently transfected Arabidospsis thailana mesophyll protoplasts
Subunits: x * 72820, sequence calculation
Molecular weight: 72820 x * 72820, sequence calculation
pI: sequence calculation 6
Cloning: gene PnHSP70, DNA and amino acid sequence determination and analysis, sequence comparisons, phylogenetic analysis, recombinant transient expression of GFP-tagged enzyme expression in Arabidopsis thaliana mesophyll protoplast mitochondria, real-time PCR enzyme expression analysis
Names used: mitochondrial heat-shock protein 70
Organism: gene PnHSP70

AhYoung, A.P.; Koehl, A.; Cascio, D.; Egea, P.F. Structural mapping of the ClpB ATPases of Plasmodium falciparum: Targeting protein folding and secretion for antimalarial drug design (2015), Protein Sci., 24, 1508-1520.
Organisms: Plasmodium falciparum
Protein: A0A0L7LXM6
Natural substrates and products: ATP + H2O -> ADP + phosphate
Metals and ions: Mg2+ (required)
Function: evolution (the enzyme belongs to the class 1 Clp AAA1 proteins of the superfamily of AAA+ proteins harboring signature Walker A and B motifs); malfunction (ablation or inactivation of HSP101/ClpB2 in parasites results in the nearly complete block in export with substrates accumulating in the vacuole;33 furthermore this blockade affects all classes of exported proteins, whether they harbor a PEXEL motif or not); ClpB proteins share a common architecture consisting of four domains, a variable N-terminal domain that binds different protein substrates, followed by two highly conserved catalytic ATPase domains, and a C-terminal domain, structure overview. Pseudo two-fold internal symmetry creates a hydrophobic patch at the surface of the N terminal domains of the two ClpB chaperones from Plasmodium; physiological function (ClpB proteins function as unfoldases and disaggregases. ClpB1 is present in the apicoplast, a parasite-specific and plastid-like organelle hosting various metabolic pathways necessary for parasite growth. Molecular chaperones appear to play important roles in keeping parasite proteins in a translocation competent state prior to crossing the parasitophorous vacuole membrane); physiological function (ClpB proteins function as unfoldases and disaggregases. ClpB2 localizes to the parasitophorous vacuole membrane where it drives protein export as core subunit of a parasite-derived protein secretion complex, the Plasmodium translocon of exported proteins (PTEX), this process is central to parasite virulence and survival in the human host. Molecular chaperones appear to play important roles in keeping parasite proteins in a translocation competent state prior to crossing the parasitophorous vacuole membrane. ClpB2/HSP101 is essential to the organism and actively drives the export process by harnessing the energy from ATP hydrolysis to unfold and thread the diverse cargos through the trans-membrane conduit EXP2)
Localisation: apicoplast
Subunits: hexamer
Crystal structure: purified isolated N-terminal domains of ClpB1 bound to GFP, ClpB1-sfGFP, X-ray diffraction structure determination and analysis at 1.8 A resolution; purified isolated N-terminal domains of ClpB1, X-ray diffraction structure determination and analysis at 1.65-2.01 A resolution
Application: drug development (reconstitution of the entire Plasmodium translocon of exported proteins, PTEX, to aid structure-based design of anti-malarial drugs)
Names used: ClpB ATPase; ClpB1; ClpB2; ClpB2/HSP101; HSP101

Dhara, A.; Hussain, M.; Datta, D.; Kumar, M. Insights to the assembly of a functionally active leptospiral ClpP1P2 protease complex along with its ATPase chaperone ClpX (2019), ACS Omega, 4, 12880-12895 .
Organisms: Leptospira interrogans, Leptospira interrogans Fiocruz L1-130
Protein: clpX (Q72SG5) (serovar Copenhageni) [Leptospira interrogans, Leptospira interrogans Fiocruz L1-130]
Natural substrates and products: ATP + H2O -> ADP + phosphate [Leptospira interrogans, Leptospira interrogans Fiocruz L1-130]
Substrates and products: ATP + H2O + fluorescein isothiocyanate tagged-casein -> ADP + phosphate + ? [Leptospira interrogans, Leptospira interrogans Fiocruz L1-130]
KM: 0.78 mM for ATP (at pH 7.8 and 37°C) [Leptospira interrogans]
Subunits: x * 47000, SDS-PAGE [Leptospira interrogans]
Cloning: expressed in Escherichia coli BL21(DE3) cells [Leptospira interrogans]
Purification: Ni-NTA column chromatography [Leptospira interrogans]
Names used: ATPase chaperone [Leptospira interrogans]; ClpX (Clp ATPase subunit) [Leptospira interrogans]

Ranaweera, C.B.; Glaza, P.; Yang, T.; Zolkiewski, M. Interaction of substrate-mimicking peptides with the AAA+ ATPase ClpB from Escherichia coli (2018), Arch. Biochem. Biophys., 655, 12-17 .
Organisms: Escherichia coli
Natural substrates and products: ATP + H2O -> ADP + phosphate
Function: metabolism (the enzyme ClpB disaggregates and reactivates aggregated proteins in cooperation with the Hsp70/Hsp40 chaperones DnaK, DnaJ, and GrpE. The substrate recognition mechanism of ClpB relies on global surface properties of aggregated proteins)
Variants: E279Q/E678Q (ATP-hydrolysis deficient substrate-trapping variant)
Subunits: hexamer
Molecular weight: 570000 Da (gel filtration)
Names used: AAA+ ATPase; ClpB

Pearl, L. Review The HSP90 molecular chaperone - an enigmatic ATPase (2016), Biopolymers, 105, 594-607 .
Organisms: Homo sapiens
Protein: HSP90AA1 (P07900), HSP90AB1 (P08238) (alpha and beta subunit)
Natural substrates and products: ATP + H2O -> ADP + phosphate
Activators (+): Aha1 (potent activator of the ATPase subunit of the enzyme)
Inhibitors (-): ATI3387 (competitive inhibitor); geldanamycin; MDC-3100 (competitive inhibitor); NVP-AUY922 (competitive inhibitor); retaspimycin hydrochloride (competitive inhibitor)
Function: metabolism (the enzyme is implicated in the assembly of EPK protein kinases, bHlH transcription factors, nuclear hormone receptors, SCF ubiquitin ligases, RNA polymerases, PI3-kinase-like kinases such as mTOR and SMG1, snoRNPs8 and Nod-like innate immunity receptors)
Localisation: cytosol
Subunits: homodimer (2 * 90000, SDS-PAGE)
Molecular weight: 180000 Da (gel filtration)
Names used: Hsp90 molecular chaperone; HtpG

Krajewska, J.; Arent, Z.; Wieckowski, D.; Zolkiewski, M.; Kedzierska-Mieszkowska, S. Immunoreactivity of the AAA+ chaperone ClpB from Leptospira interrogans with sera from Leptospira-infected animals (2016), BMC Microbiol., 16, 151 .
Organisms: Leptospira interrogans
Function: physiological function (the enzyme is essential for bacterial survival under stressful conditions and also during infection. The enzyme activates the host immune system)
Subunits: x * 100000, His-tagged enzyme, SDS-PAGE; x * 96325, native enzyme calculated from amino acid sequence; x * 98489, His-tagged enzyme, calculated from amino acid sequence
Cloning: expressed in Escherichia coli BL21(DE3) cells
Purification: Ni-NTA column chromatography and Superdex S200 gel filtration
Names used: AAA+ chaperone; ClpB

Deville, C.; Franke, K.; Mogk, A.; Bukau, B.; Saibil, H.R. Two-step activation mechanism of the ClpB disaggregase for sequential substrate threading by the main ATPase motor (2019), Cell Rep., 27, 3433-3446.e4 .
Organisms: Escherichia coli
Protein: clpB (P63284)
Activators (+): HSP70; mechanism of ClpB activation by comparing ATPase mechanisms and cryo-EM structures of ClpB wild-type and a constitutively active ClpB M-domain mutant. ClpB activation requires two signals: (1) interaction with the Hsp70 partner chaperone and (2) binding to substrate protein
Inhibitors (-): coiled-coil M-domains repress ClpB activity by encircling the AAA1 ring
KM: cooperative mode of ATP hydrolysis
Function: malfunction (substrate-triggered decrease in cooperativity of mutant ClpB-K476C ATPase activity. The K476C mutation weakens the dynamic interaction between M-domain and AAA1 ring resulting in M-domain dissociation and persistent, Hsp70-independent derepression of ClpB ATPase activity. Consequently, the ATPase activation by substrate is much stronger than in wild-type ClpB, and mutant ClpB-K476C has increased protein disaggregation activity, linked to its ability to unfold stable domains, an activity not observed for wild-type ClpB. ATP concentrations at half-maximal ATP hydrolysis rates of ClpB-K476C drop to 1.4 mM in the presence of substrate, compared with 4.3 mM for wild-type ClpB in the presence of substrate indicating that only the fully two-step activated state of ClpB reaches high ATPase activity at physiological ATP concentrations, which coincides with decreased cooperativity. Substrate-bound ClpB-K476C structures reveal large displacements of AAA2 pore loops. Comparisons of substrate binding structures of wild-type and mutant enzymes, overview); disaggregase ClpB contains tandem ATPase domains (AAA1, AAA2) and shifts between low and high ATPase and threading activities. Coiled-coil M-domains repress ClpB activity by encircling the AAA1 ring. ClpB activation reduces ATPase cooperativity and induces a sequential mode of ATP hydrolysis in the AAA2 ring, the main ATPase motor. AAA1 and AAA2 rings do not work synchronously but in alternating cycles. This ensures high grip, enabling substrate threading via a processive, rope-climbing mechanism. Residue Lys476 is part of a conserved salt bridge network that regulates the dynamic interaction between M-domain and AAA1 ring. Comparisons of substrate binding structures of wild-type and mutant enzymes, overview
Variants: E279A/K476C/E678A (site-directed mutagenesis, the mutant shows a reduced number of subunits); K476C (site-directed mutagenesis, the mutation weakens the dynamic interaction between M-domain and AAA1 ring resulting in M-domain dissociation and persistent, Hsp70-independent derepression of ClpB ATPase activity. Consequently, the ATPase activation by substrate is much stronger than in wild-type ClpB, and mutant ClpB-K476C has increased protein disaggregation activity, linked to its ability to unfold stable domains, an activity not observed for wild-type ClpB. ATP concentrations at half-maximal ATP hydrolysis rates of ClpB-K476C drop to 1.4 mM in the presence of substrate, compared with 4.3 mM for wild-type ClpB in the presence of substrate indicating that only the fully two-step activated state of ClpB reaches high ATPase activity at physiological ATP concentrations, which coincides with decreased cooperativity. Substrate-bound ClpB-K476C structures reveal large displacements of AAA2 pore loops); Y251A/K476C (site-directed mutagenesis, the mutant shows altered kinetics and reduced activity compared to wild-type enzyme); Y251A/K476C/Y653A (site-directed mutagenesis, the mutant shows altered kinetics and reduced activity compared to wild-type enzyme); Y653A/K476C (site-directed mutagenesis, the mutant shows altered kinetics and reduced activity compared to wild-type enzyme)
Subunits: hexamer
Names used: ATPase; ClpB; ClpB disaggregase

Tripathi, P.; Parijat, P.; Patel, V.K.; Batra, J.K. The amino-terminal domain of Mycobacterium tuberculosis ClpB protein plays a crucial role in its substrate disaggregation activity (2018), FEBS Open Bio, 8, 1669-1690 .
Organisms: Mycobacterium tuberculosis
Natural substrates and products: ATP + H2O -> ADP + phosphate
Substrates and products: the N-terminal domain is dispensable for oligomerization, ATPase activity and prevention of aggregation activity of the enzyme
Inhibitors (-): ADP (complete loss of enzyme ATPase activity is seen at 0.5 mM ADP. Under saturating levels of ATP (5 mM), the enzyme loses more than 80% of its ATPase activity upon addition of as low a concentration as 0.25 mM ADP)
Subunits: homohexamer (6 * 80000, N-terminally truncated protein, SDS-PAGE); homohexamer (6 * 93000, full-length enzyme, SDS-PAGE)
Molecular weight: 480000 Da (N-terminally truncated protein, gel filtration); 560000 Da (full-length enzyme, gel filtration)
Thermal stability: 59.7 °C (melting temperature)
Cloning: expressed in Escherichia coli strain M15
Purification: Ni-NTA column chromatography and Superdex S200 gel filtration
Names used: ClpB

Rotanova, T.V.; Andrianova, A.G.; Kudzhaev, A.M.; Li, M.; Botos, I.; Wlodawer, A.; Gustchina, A. New insights into structural and functional relationships between LonA proteases and ClpB chaperones (2019), FEBS Open Bio, 9, 1536-1551 .
Organisms: Escherichia coli, Thermus thermophilus
Protein: clpB (P63284) [Escherichia coli]; clpB (Q9RA63) [Thermus thermophilus]
Natural substrates and products: ATP + H2O -> ADP + phosphate [Thermus thermophilus, Escherichia coli]
Names used: ClpB [Thermus thermophilus, Escherichia coli]

Johnston, D.M.; Miot, M.; Hoskins, J.R.; Wickner, S.; Doyle, S.M. Substrate discrimination by ClpB and Hsp104 (2017), Front. Mol. Biosci., 4, 36 .
Organisms: Saccharomyces cerevisiae, Thermus thermophilus
Protein: clpB (Q9RA63) [Thermus thermophilus]
Natural substrates and products: ATP + H2O -> ADP + phosphate [Saccharomyces cerevisiae, Thermus thermophilus]; the enzyme collaborates with the DnaK chaperone system to dissolve protein aggregates both in vivo and in vitro [Thermus thermophilus]; the enzyme collaborates with the Hsp70 chaperone system to dissolve protein aggregates both in vivo and in vitro [Saccharomyces cerevisiae]
Substrates and products: the enzyme unfolds GFP-X30-H6,GFP-X7-H6, and GFP-15 with Km values of 0.0018 mM, 0.0052 mM, and 0.0016 mM, respectively [Saccharomyces cerevisiae]; the enzyme unfolds GFP-X30-H6,GFP-X7-H6, and GFP-15 with Km values of 0.0041 mM, 0.003 mM, and 0.0012 mM, respectively [Thermus thermophilus]
Function: physiological function (the enzyme is required for thermotolerance and function in disaggregation and reactivation of aggregated proteins that form during severe stress conditions) [Saccharomyces cerevisiae, Thermus thermophilus]
Subunits: hexamer [Saccharomyces cerevisiae, Thermus thermophilus]
Cloning: expressed in Escherichia coli BL21(DE3) cells [Thermus thermophilus]; expressed in Escherichia coli strain Rosetta(DE3) [Saccharomyces cerevisiae]
Purification: Q-Sepharose column chromatography and Sephacryl S-200 gel filtration [Saccharomyces cerevisiae, Thermus thermophilus]
Names used: ClpB [Thermus thermophilus]; Hsp104 [Saccharomyces cerevisiae]